Relations of Homo sapiens SNORD2 in Comparative Toxicogenomics Database, through Pathway Commons

SNORD2 is affected by 17beta-estradiol [PMID 31614463].